Organism: Ovis aries
Source: PhosphoSitePlus regulatory sites

Modified sites with a known effect (2):
- T31 phosphorylation: PGRQRRHtLPANEFR | function: molecular association, regulation; enzymatic activity, induced | protein binding: 14-3-3 zeta (induced) | PMID 15644438; 18771288
- S205 phosphorylation: HAALRRNsDR_____ | function: protein stabilization; molecular association, regulation; enzymatic activity, inhibited | protein binding: 14-3-3 beta (induced); 14-3-3 zeta (induced) | PMID 15632116; 15644438; 18771288

Protein: AANAT (aralkylamine N-acetyltransferase)
Protein type: ACETYLTRANSFERASE; Acetyltransferase; Amino Acid Metabolism - tryptophan; EC 2.3.1.87
UniProt: Q29495
